biogenesis of lysosome-related organelles complex 1 subunit BLS1
KEGG ortholog K22239
Symbol: BLS1

[Functional classification]
  KEGG Orthology (KO) > Brite Hierarchies > Protein families: genetic information processing > Membrane trafficking
  Membrane trafficking > Endosome - Lysosome transport > Others > BLOC-1 complex (yeast)

[Genes in model organisms]
  Saccharomyces cerevisiae (budding yeast): BLS1

[References]
  Hayes MJ et al. Yeast homologues of three BLOC-1 subunits highlight KxDL proteins as conserved interactors of BLOC-1. Traffic 12:260-8 (2011) doi:10.1111/j.1600-0854.2010.01151.x
